Regulon: Rex regulon
Organism: Blautia hansenii DSM 20583
Source: RegPrecise 3
Regulator type: Transcription factor
Regulation mode: repressor
Size: 3 genes in 3 operons
Method: comparative genomics reconstruction; positions are relative to the first gene's start codon
Biological process: Energy metabolism
Effector: NADH
Regulator family: Rex
Regulator locus tag: BLAHAN_02340
Regulog: Rex - Clostridia-3

Regulated operons:
Operon bdh
  Sites: TCGTTAAAAAAATAACGT at -65 (score 4.8); ACGTTAAAAAAATAACAT at -51 (score 5)
  bdh (BLAHAN_03194): Butanol dehydrogenase; Butyraldehyde dehydrogenase
Operon rex
  Site: TTGACTTTAATTTAACAA at -40 (score 4.7)
  rex (BLAHAN_02340): Redox-sensitive transcriptional regulator (AT-rich DNA-binding protein)
Operon pckA
  Site: TCGTTAAATTTTAAACAA at -179 (score 5.2)
  pckA (BLAHAN_02079): Phosphoenolpyruvate carboxykinase [ATP] (EC 4.1.1.49)
